Pathway: IMP biosynthesis via de novo pathway
Organism: Shewanella loihica (strain ATCC BAA-1088 / PV-4)

Class: Purine metabolism

Sub-pathway: 5-amino-1-(5-phospho-D-ribosyl)imidazole from N(2)-formyl-N(1)-(5-phospho-D-ribosyl)glycinamide
Step 2 of 2: Phosphoribosylformylglycinamidine cyclo-ligase, gene purM (Shew_1513), UniProt A3QD32, EC 6.3.3.1
  2-formamido-N(1)-(5-O-phospho-beta-D-ribosyl)acetamidine + ATP = 5-amino-1-(5-phospho-beta-D-ribosyl)imidazole + ADP + phosphate + H(+) [RHEA:23032]
  Location: Cytoplasm
  Evidence for the pathway: by sequence model

Sub-pathway: 5-formamido-1-(5-phospho-D-ribosyl)imidazole-4-carboxamide from 5-amino-1-(5-phospho-D-ribosyl)imidazole-4-carboxamide (10-formyl THF route)
Step 1 of 1: Bifunctional purine biosynthesis protein PurH, gene purH (Shew_3412), UniProt A3QII0, EC 2.1.2.3, 3.5.4.10
  (6R)-10-formyltetrahydrofolate + 5-amino-1-(5-phospho-beta-D-ribosyl)imidazole-4-carboxamide = 5-formamido-1-(5-phospho-D-ribosyl)imidazole-4-carboxamide + (6S)-5,6,7,8-tetrahydrofolate [RHEA:22192]
  IMP + H2O = 5-formamido-1-(5-phospho-D-ribosyl)imidazole-4-carboxamide [RHEA:18445]
  Evidence for the pathway: by sequence model

Sub-pathway: IMP from 5-formamido-1-(5-phospho-D-ribosyl)imidazole-4-carboxamide
Step 1 of 1: Bifunctional purine biosynthesis protein PurH, gene purH (Shew_3412), UniProt A3QII0, EC 2.1.2.3, 3.5.4.10
  (6R)-10-formyltetrahydrofolate + 5-amino-1-(5-phospho-beta-D-ribosyl)imidazole-4-carboxamide = 5-formamido-1-(5-phospho-D-ribosyl)imidazole-4-carboxamide + (6S)-5,6,7,8-tetrahydrofolate [RHEA:22192]
  IMP + H2O = 5-formamido-1-(5-phospho-D-ribosyl)imidazole-4-carboxamide [RHEA:18445]
  Evidence for the pathway: by sequence model
